# ST6GALNAC6, ST6 (alpha-N-acetyl-neuraminyl-2,3-beta-galactosyl-1,3)-N-acetylgalactosaminide alpha-2,6-sialyltransferase 6 (Homo sapiens)

Lipid-related gene in the LIPID MAPS Proteome Database (LMP006678). Gene ID 30815. UniProt Q969X2.

Synonyms: SIAT7-F; SIAT7F; ST6GALNACVI
Map Location: 9q34.11
EC Number: 2.4.99.-
Summary: ST6GALNAC6 belongs to a family of sialyltransferases that modify proteins and ceramides on the cell surface to alter cell-cell or cell-extracellular matrix interactions (Tsuchida et al., 2003 [PubMed 12668675]).[supplied by OMIM, Mar 2008]
Biophysicochemical Properties: Kinetic parameters: KM=0.33 mM for GM1b ; KM=0.46 mM for sialyl-Lc4 ;
Function: Alpha-2,6-sialyltransferase involved in the synthesis of alpha-series gangliosides. Has activity toward GD1a, GT1b and GM1b. Has no activity toward glycoproteins. Responsible for the biosynthesis of DSGG (disialylgalactosylgloboside) from MSGG (monosialylgalactosylgloboside) in normal and malignant kidney. Participates in the synthesis of disialyl Lewis a (Le(a)).
Induction: Down-regulated in renal cancers.
Similarity: Belongs to the glycosyltransferase 29 family.
Subcellular Location: Golgi apparatus membrane ; Single-pass type II membrane protein .
Tissue Specificity: Expressed in kidney, in proximal tubule epithelial cells. Expressed in colon cell lines.
KEGG pathways: Metabolic pathways
Reactome pathways: Sialic acid metabolism; Synthesis of substrates in N-glycan biosythesis
GO function: alpha-N-acetylgalactosaminide alpha-2,6-sialyltransferase activity (ISS); sialyltransferase activity (IDA)
GO process: cell-cell recognition (IC); ganglioside biosynthetic process (ISS); glycoprotein metabolic process (IDA); glycosphingolipid metabolic process (IDA); glycosylceramide metabolic process (IDA); oligosaccharide biosynthetic process (ISS); protein glycosylation (IEA); sialylation (IDA)
GO component: cytoplasm (ISS); Golgi apparatus (IEA); integral component of membrane (TAS); plasma membrane (NAS)
Domains: Glycosyl transferase, family 29